FBXL7 (Homo sapiens): relations recorded in Comparative Toxicogenomics Database
This database curates links between chemicals and genes. Its gene-to-gene pairs are inferred by rule, often only because both genes are linked to the same chemical, so the cited papers may not show a direct effect.

FBXL7 has its expression controlled by INS [PMID 28628672]; TGFB1 [PMID 30165855].
FBXL7 is affected by (-)-epigallocatechin 3-gallate [PMID 22079256]; 17beta-estradiol [PMID 20660070, 30165855, 31614463]; 3-isobutyl-1-methyl-7H-xanthine [PMID 28628672]; Aflatoxin B2 alpha [PMID 30157460]; Arsenic [PMID 25304211]; Arsenic Trioxide [PMID 15725085]; CGP 52608 [PMID 28238834]; FR900359 [PMID 37730182]; Resveratrol [PMID 23557933]; Vitamin E [PMID 19244175]; aflatoxin B1 [PMID 30157460]; aristolochic acid A [PMID 33212167]; benzo[a]pyrene [PMID 27901495, 30157460]; benzo[a]pyrene diol epoxide I [PMID 20382639]; benzo[e]pyrene [PMID 30157460]; bisphenol A [PMID 28628672, 31601247]; cadmium atom [PMID 35301059]; chromium(6+) [PMID 27793765]; cyclosporin A [PMID 27989131]; dexamethasone [PMID 28628672]; fulvestrant [PMID 31601247]; indometacin [PMID 28628672]; isotretinoin [PMID 20436886]; methapyrilene [PMID 30157460]; paracetamol [PMID 29067470, 33387578].
FBXL7 is affected by potassium chromate [PMID 22079256]; progesterone [PMID 20660070]; temozolomide [PMID 31758290]; valproic acid [PMID 23179753, 24896083, 29154799].
FBXL7 is in a complex with RORA.